Organism: Homo sapiens

Regulation collected from pathway and interaction resources:
1. C2+C3+C4A+C4B+2 complex activates [this gene product] [SIGNOR; PMID 31331124]
2. C3 complex activates [this gene product] [SIGNOR; PMID 26489954]
3. C3 (Complement C3) activates [this gene product] [HPRD, SPIKE, Wang; PMID 11367533]
4. FOSB+JUN complex induces transcription of [this gene product] [ExTRI, NTNU.Curated; PMID 18187666]
5. FOSB+JUNB complex induces transcription of [this gene product] [ExTRI, NTNU.Curated; PMID 18187666]
6. FOSB+JUND complex induces transcription of [this gene product] [ExTRI, NTNU.Curated; PMID 18187666]
7. FOSL1+JUN complex induces transcription of [this gene product] [ExTRI, NTNU.Curated; PMID 18187666]
8. FOSL1+JUNB complex induces transcription of [this gene product] [ExTRI, NTNU.Curated; PMID 18187666]
9. FOSL1+JUND complex induces transcription of [this gene product] [ExTRI, NTNU.Curated; PMID 18187666]
10. FOSL2+JUN complex induces transcription of [this gene product] [ExTRI, NTNU.Curated; PMID 18187666]
11. FOSL2+JUNB complex induces transcription of [this gene product] [ExTRI, NTNU.Curated; PMID 18187666]
12. FOSL2+JUND complex induces transcription of [this gene product] [ExTRI, NTNU.Curated; PMID 18187666]
13. FOS+JUN complex induces transcription of [this gene product] [ExTRI, NTNU.Curated; PMID 18187666]
14. FOS+JUNB complex induces transcription of [this gene product] [ExTRI, NTNU.Curated; PMID 18187666]
15. FOS+JUND complex induces transcription of [this gene product] [ExTRI, NTNU.Curated; PMID 18187666]
16. JUN complex induces transcription of [this gene product] [ExTRI, NTNU.Curated; PMID 18187666]
17. JUN (Transcription factor Jun) induces transcription of [this gene product] [NTNU.Curated; PMID 18187666]
18. JUNB complex induces transcription of [this gene product] [ExTRI, NTNU.Curated; PMID 18187666]
19. JUNB+JUND complex induces transcription of [this gene product] [ExTRI, NTNU.Curated; PMID 18187666]
20. JUND complex induces transcription of [this gene product] [ExTRI, NTNU.Curated; PMID 18187666]
21. JUN+JUNB complex induces transcription of [this gene product] [ExTRI, NTNU.Curated; PMID 18187666]
22. JUN+JUND complex induces transcription of [this gene product] [ExTRI, NTNU.Curated; PMID 18187666]
23. Cleavage at Arg677 by C3 [SIGNOR; PMID 26489954, 31331124]; C4B+2 [SIGNOR; PMID 31331124]; C4A [SIGNOR; PMID 31331124]; C2 [SIGNOR; PMID 31331124]
24. Cleavage at Arg751 by C3 [SIGNOR; PMID 26489954, 31331124]; C4B+2 [SIGNOR; PMID 26489954, 31331124]; C4A [SIGNOR; PMID 26489954, 31331124]; C2 [SIGNOR; PMID 26489954, 31331124]
25. Binding partners, no direction known: [this gene product] [HINT, HPRD; PMID 18536718, 20124699, 20133685, 21217642, 24914981, 27018802, 27194791, 31209353, 31871188, 33570492, 34406751, 3624872, 37356719, 38142486, 8175701]; C7 [HINT, HPRD; PMID 1387399, 30552328, 34667172, 36797260]; C8B [HINT, HPRD; PMID 30552328, 34667172, 3624872, 36797260]

Intercellular roles and location: extracellular, secreted
SIGNOR pathways: Complement Signaling

Target: C5
Identifier: P01031
Protein name: Complement C5